# The Auxin Efflux Carrier (AEC) Family (TC 2.A.69)

Transporter Classification Database family. Class 2: Electrochemical Potential-driven Transporters; subclass 2.A: Porters (uniporters, symporters, antiporters). Superfamily: BART Superfamily.

Plants possess tissue-specific, pmf-driven, cellular, auxin efflux systems. These carriers are saturable, auxin-specific, and localized to the basal ends of auxin transport-competent cells. They may be found in various plant tissues including vascular tissues and roots. They are responsible for the polar (downwards) transport of auxins from the leaves to the roots. They also function in gravitropism. In fact, gravity-dependent relocation of auxin efflux carriers has been demonstrated (Ottenschläger et al., 2003). A single plant such as Arabidopsis thaliana possesses at least six such systems. Two isoforms in A. thaliana, one in vascular tissue (PIN1) and one in roots (REH1 or EIR1) have been functionally characterized as have homologues from Oryza sativa. These plant proteins are 600-700 amino acyl residues long and exhibit 8-12 transmembrane spanners. Expression analysis of PIN family genes in Chinese hickory revealed their potential roles during grafting and salt stress (Yang et al. 2022). The directional movement of auxin between cells is largely facilitated by the canonical PIN-FORMED (PIN) proteins in the plasma membrane. In contrast, noncanonical PIN and the PIN-LIKES (PILS) proteins appear to reside mainly in the endoplasmic reticulum (ER) (Ung et al. 2023).These systems appear to use an elevator mechanism, catalyzing pmf-driven uniport (Ung et al. 2023). Li et al. 2023 provided evidence for mechanistic insight on leaf hyponasty, which might facilitate the manipulation of the shade avoidance response in crops.

The rate of auxin transport across the plasma membrane is regulated by the Auxin Binding Protein 1, ABP1, which influcences PIN activity at the plasma membrane (Čovanová et al. 2013). This highlights the relevance of ABP1 for the formation of developmentally important, PIN-dependent auxin gradients. Genome-wide analysis of the PIN gene family in common wheat (Triticum aestivum) identified 44 TaPIN genes and characterized them to understand their structures, functions, and distribution across various tissues (Kumar et al. 2021). Phylogenetic analyses led to the classification of TaPIN genes into seven groups, providing evidence of an evolutionary relationship with Arabidopsis thaliana and Oryza sativa. The physical and biochemical properties, conserved motifs, chromosomal, subcellular localization, transmembrane domains, and 3D structures were also examined. Expression patterns of the TaPIN genes were different in different tissues and developmental stages. Several members of the TaPIN family were induced during biotic and abiotic stress (Kumar et al. 2021).

Morphogenesis and adaptive tropic growth in plants depends on gradients of the phytohormone auxin, mediated by PIN auxin transporters. PINs localize to a particular side of the plasma membrane (PM) or to the endoplasmic reticulum (ER) to directionally transport auxin and maintain intercellular and intracellular auxin homeostasis, respectively. Zhang et al. 2020 swapped the domains between ER- and PM-localized PIN proteins, as well as between apical- and basal PM-localized PINs from Arabidopsis thaliana, to shed light on why PIN family members with similar topological structures reside at different membrane compartments within cells. The N- and C-terminal TMSs and central hydrophilic loop contribute to their differential subcellular localizations and cellular polarities, but the pairwise-matched N- and C-terminal TMSs, resulting from intramolecular domain-domain co-evolution, are also crucial for their divergent patterns of localization (Zhang et al. 2020).

Homologues of the AEC family are found in bacteria (E. coli, Klebsiella pneumoniae, Synechocystis, Aquifex aeolicus, Bacillus subtilis and Rickettsia prowazekii) as well as in archaea (Methanococcus jannaschii and Methanobacterium thermoautotrophicum.) The K. pneumoniae homologues (MdcF, 319 aas) has been implicated in malonate uptake. The O. oeni homologue, MleP, is a malate permease. The bacterial proteins are 300-400 aas in length (Young et al. 1999).

Yeast also possess homologues of the AEC family. Saccharomyces cerevisiae has three functionally uncharacterized AEC members (YL52, spP54072, 64.0 kDa; YNJ5, spP53930, 71.2 kDa; and YB8B, spP38355, 47.5 kDa), and Schizosaccharomyces pombe also has a sequenced homologue. It is thus clear that members of the AEC family are widespread, being found in Gram-negative, Gram-positive and cyanobacteria, in archaea, and in both fungi and plants. C. elegans, however, appears to lack identifiable homologues of the AEC family (Young et al. 1999).

Members of the AEC family are homologous to members of the BART superfamily (Mansour et al. 2007). Interestingly, the first halves of BASS family (TC# 2.A.28) members show extensive similarity with the second halves of AEC family members but not vice versa. Repeats of the basic 5 TMS element have not yet been demonstrated in members of the AEC family.

The transport reaction probably catalyzed by the auxin efflux carrier is:

Auxin (in) nH+ (out) → Auxin (out) nH+ (in)